# Involutional Depression
Organism: Homo sapiens
Source: DisGeNet, disease

Members (19):
1. CAT, CRHR1, FKBP5, FREM3, GAD1, GAD2, GAL, GALR1, GALR2, GALR3, HTR2A, IL2, MPO, RELN, SLC6A4, SOD2, TAC1, TPH2, XDH